RHEA:58692: rifamycin SV + FADH2-C4alpha-hydroperoxide + NADH + H(+) = rifamycin SV hemiaminal + FADH2 + NAD(+) + H2O

Left side:
- rifamycin SV [rifamycin SV(1−)]: CHEBI:84571; formula C37H46NO12, charge -1; SMILES CO[C@H]1/C=C/O[C@@]2(C)Oc3c(C)c([O-])c4c(O)c(cc(O)c4c3C2=O)NC(=O)/C(C)=C\C=C\[C@H](C)[C@H](O)[C@@H](C)[C@@H](O)[C@@H](C)[C@H](OC(C)=O)[C@@H]1C
- FADH2-C4alpha-hydroperoxide [FADH2-C4α-hydroperoxide(2−)]: CHEBI:142775; formula C27H33N9O17P2, charge -2; SMILES Cc1cc2c(cc1C)N(C[C@H](O)[C@H](O)[C@H](O)COP(=O)([O-])OP(=O)([O-])OC[C@H]1O[C@@H](n3cnc4c(N)ncnc43)[C@H](O)[C@@H]1O)C1=NC(=O)NC(=O)C1(OO)N2
- NADH [NADH(2−)]: CHEBI:57945; formula C21H27N7O14P2, charge -2; SMILES NC(=O)C1=CN([C@@H]2O[C@H](COP(=O)([O-])OP(=O)([O-])OC[C@H]3O[C@@H](n4cnc5c(N)ncnc54)[C@H](O)[C@@H]3O)[C@@H](O)[C@H]2O)C=CC1
- H(+) [hydron]: CHEBI:15378; formula H, charge 1; SMILES [H+]
Right side:
- rifamycin SV hemiaminal [rifamycin SV hemiaminal(1−)]: CHEBI:142726; formula C37H46NO13, charge -1; SMILES CO[C@H]1/C=C/O[C@@]2(C)Oc3c(C)c([O-])c4c(c3C2=O)C(O)=CC(O)(NC(=O)/C(C)=C\C=C\[C@H](C)[C@H](O)[C@@H](C)[C@@H](O)[C@@H](C)[C@H](OC(C)=O)[C@@H]1C)C4=O
- FADH2 [FADH2(2−)]: CHEBI:58307; formula C27H33N9O15P2, charge -2; SMILES Cc1cc2c(cc1C)N(C[C@H](O)[C@H](O)[C@H](O)COP(=O)([O-])OP(=O)([O-])OC[C@H]1O[C@@H](n3cnc4c(N)ncnc43)[C@H](O)[C@@H]1O)c1[nH]c(=O)[nH]c(=O)c1N2
- NAD(+) [NAD(1−)]: CHEBI:57540; formula C21H26N7O14P2, charge -1; SMILES NC(=O)c1ccc[n+]([C@@H]2O[C@H](COP(=O)([O-])OP(=O)([O-])OC[C@H]3O[C@@H](n4cnc5c(N)ncnc54)[C@H](O)[C@@H]3O)[C@@H](O)[C@H]2O)c1
- H2O [water]: CHEBI:15377; formula H2O, charge 0; SMILES O
Reaction SMILES (left to right): CO[C@H]1/C=C/O[C@@]2(C)OC3=C(C)C([O-])=C4C(O)=C(C=C(O)C4=C3C2=O)NC(=O)/C(C)=C\C=C\[C@H](C)[C@H](O)[C@@H](C)[C@@H](O)[C@@H](C)[C@H](OC(C)=O)[C@@H]1C.CC1=CC2=C(C=C1C)N(C[C@H](O)[C@H](O)[C@H](O)COP(=O)([O-])OP(=O)([O-])OC[C@H]1O[C@@H](N3C=NC4=C3N=CN=C4N)[C@H](O)[C@@H]1O)C1=NC(=O)NC(=O)C1(OO)N2.NC(=O)C1=CN([C@@H]2O[C@H](COP(=O)([O-])OP(=O)([O-])OC[C@H]3O[C@@H](N4C=NC5=C4N=CN=C5N)[C@H](O)[C@@H]3O)[C@@H](O)[C@H]2O)C=CC1.[H+]>>CO[C@H]1/C=C/O[C@@]2(C)OC3=C(C)C([O-])=C4C(=O)C(O)(C=C(O)C4=C3C2=O)NC(=O)/C(C)=C\C=C\[C@H](C)[C@H](O)[C@@H](C)[C@@H](O)[C@@H](C)[C@H](OC(C)=O)[C@@H]1C.CC1=CC2=C(C=C1C)N(C[C@H](O)[C@H](O)[C@H](O)COP(=O)([O-])OP(=O)([O-])OC[C@H]1O[C@@H](N3C=NC4=C3N=CN=C4N)[C@H](O)[C@@H]1O)C1=C(N2)C(=O)NC(=O)N1.NC(=O)C1=CC=C[N+]([C@@H]2O[C@H](COP(=O)([O-])OP(=O)([O-])OC[C@H]3O[C@@H](N4C=NC5=C4N=CN=C5N)[C@H](O)[C@@H]3O)[C@@H](O)[C@H]2O)=C1.[H]O[H]
Status: approved, chemically balanced.
Comment: RHEA:58692 part of RHEA:58688

Literature: PMID:29398560
